Involvement of p53 and FOXO1 in DNA damage response, senescence, and cell survival in endometriosis
Molecular Regulation of FOXO1 and Its Pathophysiological Significance in Endometriosis: A Narrative Review. Hiroshi Kobayashi, et al. Antioxidants (Basel). 2026 Jan;15(1). PMC12838002, F3

Involvement of p53 and FOXO1 in DNA damage response, senescence, and cell survival in endometriosis. ① Physiological DDR–p53 pathway: Under normal conditions, oxidative stress or DNA damage activates ATM/ATR–Chk1/Chk2 signaling, leading to p53-dependent induction of p21 and transient G1/S phase arrest. p16^INK4a also contributes to reversible cell cycle regulation under stress conditions. ② p53 suppression in endometriosis: In endometriotic tissues, p53 expression and activity are reduced through MDM2-mediated degradation, estrogen dominance, promoter methylation, and miRNA-mediated repression. MDM2 promotes p53 degradation and aberrant cell survival. This dysregulation attenuates DDR, apoptosis, and cell cycle arrest, thereby facilitating lesion persistence. ③ Senescence and inflammation: Altered p16 expression and loss of Lamin B1 are closely associated with cellular senescence and chronic inflammation, sustaining lesion growth. ④ Endometriosis exhibits dysregulated senescence and cell cycle control. Altered p16 expression reflects dual states, with low levels indicating enhanced proliferation and cell cycle deregulation, and high levels indicating accumulation of senescent (SA-β-gal–positive) cells. Reduced Lamin B1 further contributes to nuclear instability, chromatin dysregulation, and reinforcement of senescence-associated cell cycle arrest

Possible Homo sapiens genes, matched automatically to the figure's text: GADD45A, ATR, ATM, MDM2
